MNXR181390: alcohol dehydrogenase [NAD(P)+]

Reaction: NADH (MNXM10) + (S)-(-)-citronellal (MNXM6560) = (S)-alpha-terpineol (MNXM734480) + NAD(+) (MNXM8)
Not balanced or not checked.
Compounds:
- NADH (MNXM10; chebi:57945), C21H27N7O14P2, charge -2, SMILES NC(=O)C1=CN([C@@H]2O[C@H](COP(=O)([O-])OP(=O)([O-])OC[C@H]3O[C@@H](N4C=NC5=C4N=CN=C5N)[C@H](O)[C@@H]3O)[C@@H](O)[C@H]2O)C=CC1
- (S)-(-)-citronellal (MNXM6560; chebi:368), C10H18O, charge 0, SMILES CC(C)=CCC[C@H](C)CC=O
- (S)-alpha-terpineol (MNXM734480; chebi:128), C10H18O, charge 0, SMILES CC1=CC[C@@H](C(C)(C)O)CC1
- NAD(+) (MNXM8; chebi:57540), C21H26N7O14P2, charge -1, SMILES NC(=O)C1=CC=C[N+]([C@@H]2O[C@H](COP(=O)([O-])OP(=O)([O-])OC[C@H]3O[C@@H](N4C=NC5=C4N=CN=C5N)[C@H](O)[C@@H]3O)[C@@H](O)[C@H]2O)=C1
EC numbers: 1.1.1.71 (alcohol dehydrogenase [NAD(P)(+)])

The same reaction in each source database:
- ModelSEED rxn36056 (alcohol dehydrogenase [NAD(P)+]; ALCOHOL-DEHYDROGENASE-NADP+-RXN.c.metaexp.CPD-4887_CPD-7986_NAD_NADH; alcohol dehydrogenase [NAD(P)]; alcohol:NAD(P)+ oxidoreductase; aldehyde reductase (NADPH/NADH); retinal reductase): NAD + H+ + (L)-alpha-Terpineol = NADH + (S)-(-)-Citronellal
